Phospholipid metabolism in Streptococcus pyogenes serotype M2 (strain MGAS10270)

Class: Lipid metabolism

Member: Phosphate acyltransferase, gene plsX (MGAS10270_Spy0020), UniProt Q1JJ88, EC 2.3.1.274
  a fatty acyl-[ACP] + phosphate = an acyl phosphate + holo-[ACP] [RHEA:42292]
  Location: Cytoplasm
  Function: Catalyzes the reversible formation of acyl-phosphate (acyl-PO(4)) from acyl-[acyl-carrier-protein] (acyl-ACP). This enzyme utilizes acyl-ACP as fatty acyl donor, but not acyl-CoA.
  Evidence for the pathway: by sequence model
Member: Glycerol-3-phosphate acyltransferase, gene plsY (MGAS10270_Spy0768), UniProt Q1JHA3, EC 2.3.1.275
  an acyl phosphate + sn-glycerol 3-phosphate = a 1-acyl-sn-glycero-3-phosphate + phosphate [RHEA:34075]
  Location: Cell membrane; Multi-pass membrane protein
  Evidence for the pathway: by sequence model
